# tubulin-specific chaperone A
KEGG ortholog K17292
Symbol: TBCA

## Functional classification
* KEGG Orthology (KO) > Brite Hierarchies > Protein families: signaling and cellular processes > Cytoskeleton proteins
* KEGG Orthology (KO) > Brite Hierarchies > Protein families: signaling and cellular processes > Exosome
* Cytoskeleton proteins > Eukaryotic cytoskeleton proteins > Microtubules > Tubulin-binding proteins > Others
* Exosome > Exosomal proteins > Exosomal proteins of colorectal cancer cells

## Genes in model organisms
* Homo sapiens (human): TBCA
* Mus musculus (house mouse): Tbca
* Drosophila melanogaster (fruit fly): Tbca, CG9072
* Caenorhabditis elegans (nematode): tbca-1
* Saccharomyces cerevisiae (budding yeast): RBL2
* Arabidopsis thaliana (thale cress): KIS
* Rattus norvegicus (rat): Tbca
* Danio rerio (zebrafish): tbca
* Schizosaccharomyces pombe (fission yeast): alp31
* Oryza sativa japonica (Japanese rice): 4331140

## Cross-references
* GO: 0048487

## References
* Qi LM and Wade J. Sexually dimorphic and developmentally regulated expression of tubulin-specific chaperone protein A in the LMAN of zebra finches. Neuroscience 247C:182-190 (2013) doi:10.1016/j.neuroscience.2013.05.032
* Radcliffe PA et al. The cofactor-dependent pathways for alpha- and beta-tubulins in microtubule biogenesis are functionally different in fission yeast. Genetics 156:93-103 (2000)
